# HxcT HxcT pseudopilin (hxcT, PA0681)

Organism: Pseudomonas aeruginosa PAO1
Location: Cytoplasmic Membrane
General function: secretion, protein secretion by the type II secretion system
Specific function: protein transporter activity